Curated chemical-gene interactions, Comparative Toxicogenomics Database
Organism: Homo sapiens

Effects on cell and tissue processes:
- [[Copper binds to the compound] which binds to Diamines] which results in increased negative regulation of mitotic cell cycle, in Melanocytes, Cell Line, Tumor (PMID 31401089)
- [[Copper binds to the compound] which binds to Diamines] which results in increased positive regulation of melanin biosynthetic process, in Melanocytes, Cell Line, Tumor (PMID 31401089)
- [Copper binds to the compound] which results in increased positive regulation of melanin biosynthetic process, in Melanocytes, Cell Line, Tumor (PMID 31401089)
- [[Copper binds to the compound] which binds to Diamines] which results in increased positive regulation of superoxide anion generation, in Melanocytes, Cell Line, Tumor (PMID 31401089)

Compound: Imines (MeSH D007097)
